Relations of Homo sapiens TNK1 in PhosphoSitePlus, through Pathway Commons

TNK1 has its phosphorylation controlled by CHEK1 [PMID 16964243, 18669648, 18691976, 19369195, 19651622, 19664994 and 19 more]; MARK1 [PMID 16964243, 18669648, 18691976, 19369195, 19651622, 19664994 and 19 more]; MARK3 [PMID 16964243, 18669648, 18691976, 19369195, 19651622, 19664994 and 19 more]; MARK4 [PMID 16964243, 18669648, 18691976, 19369195, 19651622, 19664994 and 19 more].